LHCGR: pathway-derived functional interactions
Reactome functional interaction network. Organism: Homo sapiens.

LHCGR acts on [activation, same complex, shared input] ARRB2.
LHCGR acts on [activation] ARF6.
LHCGR is acted on by [catalysis, same complex, shared input] GNAS, GNB1, GNG2.
LHCGR is acted on by [catalysis, shared input] ADORA2B.
LHCGR is acted on by [expression control] NFIC, SP1, TFAP2A.
LHCGR is functionally linked, without direction, to [same complex, shared input] CGA, LHB.